# SIGMAR1-KCNH2 complex

Organism: Homo sapiens
Source: CORUM
Cell line: HEK-293 cells
Purification: fluorescence technology
Reference: PMID 25266722

Subunits (2):
- SIGMAR1 (sigma receptor chaperone 1): Sigma non-opioid intracellular receptor 1; 1 copies
- KCNH2 (potassium voltage-gated channel subfamily H member 2): Voltage-gated inwardly rectifying potassium channel KCNH2; 4 copies

Synonyms: sigma-1 receptor-hERG complex
Functions: regulation of potassium ion transmembrane transport
